3-(4'-hydroxy-3'-adamantylbiphenyl-4-yl)acrylic acid
Homo sapiens, Comparative Toxicogenomics Database, MeSH C472791

3-(4'-hydroxy-3'-adamantylbiphenyl-4-yl)acrylic acid results in decreased expression of mRNA:
- ACTB, AK2, AKR1B1, AMH, AP2M1, AP2S1, ARF1, ARPC2, ARPC3, ARSA, ATP2B2, ATP5F1A, ATP5F1B, ATP5ME, ATP5PF, BANF1, CAMK2G, CCT2, CCT3, CCT6A, CDK4, CEBPB, CFL1, CHCHD2, CLIC1, COX5B, COX6C, COX7A2, COX7A2L, COX7B, COX7C, DAPK3, DYNLL1, EEF2, EIF3D, EIF3E, EIF3G, EIF3I, EIF4A1, EIF4A2, EIF4B, EIF4G2, EIF5A, ENO1, FKBP5, H2AZ1, HIC1, HSP90AA1, ILF2, IMP3, ITGA11, ITM2B, KARS1, KIF2C, KIF3A, KPNA2, LGALS1, LSM3, MAN1B1, MEN1, MGST1, MOB1A, MTCH2, NACA, NARS1, NDUFB9, NDUFS5, NKX2-5, NME1, NPM1, ODC1, PABPC1, PCBP2, PCLAF, PDIA3, PFN1, PIN1, POLR2G, POU3F1, PRICKLE4, PSMA4, PSMB1, PSMD3, PSMF1, PURB, RBX1, ROBO4, RPL10, RPL13, RPL18A, RPL19, RPL24, RPL29, RPL32, RPL36A, RPL36AL, RPL39, RPL41, RPL6, RPL8, RPLP1, RPS10, RPS15, RPS2, RPS26, RPS27, RPS27A, RYBP, S100P, SAP18, SELENOF, SEM1, SEPTIN7, SKP1, SLC25A3, SLC25A37, SLC25A6, SLC30A5, SLC38A7, SLIRP, SNRPB, SNRPD2, SNRPF, SNRPG, SOD1, SOX11, SOX4, SRSF3, SSBP1, SSR2, SSTR3, ST13, TBL1XR1, TIMM8B, TMEM14C, TMEM258, TMSB10, TMSB4X, TOMM7, TPT1, TRIR, TXN, UBA52, UBE2M, UBL5, UGCG, UQCRB, UQCRC2, UQCRH, UXT (PMID 12958071)
- VAMP8, VDAC2, YBX1, YWHAE, YWHAZ (PMID 12958071)

3-(4'-hydroxy-3'-adamantylbiphenyl-4-yl)acrylic acid results in increased expression of mRNA:
- CXCL8, KMT2B, SETD5, STK3, SUB1, UGT2B15 (PMID 12958071)

3-(4'-hydroxy-3'-adamantylbiphenyl-4-yl)acrylic acid analog results in increased phosphorylation of protein:
- H2AX, RPA2, TP53 (PMID 17512204)

Interactions in context:
- 3-(4'-hydroxy-3'-adamantylbiphenyl-4-yl)acrylic acid binds to and results in increased activity of RARG protein (PMID 16788091)
